trans-4-hydroxy-L-prolyl-[Skp1 protein] (cpd42265) in ModelSEED biochemistry

Formed in:
- O2 + 2-Oxoglutarate + L-prolyl-[Skp1 protein] <=> CO2 + Succinate + trans-4-hydroxy-L-prolyl-[Skp1 protein] (rxn52721)
Consumed in:
- UDP-N-acetylglucosamine + trans-4-hydroxy-L-prolyl-[Skp1 protein] <=> UDP + H+ + O-(N-acetyl-alpha-D-glucosaminyl)-trans-4-hydroxy-L-prolyl-[Skp1 protein] (rxn49167)